Model of Type I and II EOC cells
Regulation of IKKβ by miR-199a affects NF-κB activity in ovarian cancer cells. R Chen, et al. Oncogene. ;27(34):4712-4723. PMC3041589, F7

Model of Type I and II EOC cells. Type I epithelial ovarian cancer (EOC) cells have high levels of IKKβ expression due to low hsa-miR-199a; therefore, when stimulated, nuclear factor-κB (NF-κB) activation leads to cytokine production, cell proliferation and induction of antiapoptotic proteins. In Type II cells expression of IKKβ is low due to high hsa-miR-199a expression levels, therefore an incomplete TLR4–MyD88–NF-κB pathway cannot respond to ligands, resulting in no cytokine production and chemosensitivity.
